Reaction: NADH (MNXM10) + H(+) (MNXM1) + keto-L-sorbose (MNXM59041) = L-iditol (MNXM3633) + NAD(+) (MNXM8)
Mass and charge balanced.

The same reaction in each source database:
- MetaCyc: L-iditol + NAD+ <=> keto-L-sorbose + NADH + H+
- Rhea: L-iditol + NAD(+) = keto-L-sorbose + NADH + H(+)
- ModelSEED: NAD + L-Iditol = NADH + H+ + keto-L-sorbose

Names: L-iditol 2-dehydrogenase
EC numbers: 1.1.1.14 (L-iditol 2-dehydrogenase)
Source identifiers: MetaCyc L-IDITOL-2-DEHYDROGENASE-RXN, Rhea 10160, ModelSEED rxn45429
MetaNetX MNXR116005
